MNXR205997: reaction in the MetaNetX namespace

Reaction: EXP 3174 [side 1] + chloride [side 2] = EXP 3174 [side 2] + chloride [side 1]
Mass and charge balanced. Transport between compartments.
Compounds:
- EXP 3174 (MNXM1108320; seedM:cpd11224), C22H19ClN6O2, charge -2, SMILES CCCCC1=NC(Cl)=C(C(=O)[O-])N1CC1=CC=C(C2=CC=CC=C2C2=NN=N[N-]2)C=C1
- chloride (MNXM735978; chebi:17996), Cl, charge -1, SMILES [Cl-]

The same reaction in each source database:
- VMH LST4EXPthc: Chloride [cytosol] + Losartan-E3174/ losartan-M6 [extracellular] => Chloride [extracellular] + Losartan-E3174/ losartan-M6 [cytosol]
